Cefamandole Predicted Metabolism Pathway new (PW175992)

Organism: Homo sapiens
Category: Metabolic

Proteins:
Cytochrome P450 3A4 (CYP3A4, P08684)

Compounds and other labels in the diagram:
Cefamandole; Liver

Summary:
Metabolites of Cefamandole are predicted with biotransformer.

References:
PMID 35536252